EC 1.14.99.44: diapolycopene oxygenase (BRENDA)
Synonyms: 4,4'-diapolycopene oxygenase, CrtN2, CrtNb, CrtOx
BRENDA pathways: C30 carotenoid biosynthesis
MetaCyc pathways: 4,4'-diapolycopenedioate biosynthesis; staphyloxanthin biosynthesis
KEGG pathways: Biosynthesis of secondary metabolites; Carotenoid biosynthesis

Protein:
- Staphylococcus aureus, Staphylococcus aureus ATCC 35556 [Tao 2005, Cheng 2006]
- crtN (Q8NUQ6); Staphylococcus aureus [Mijts 2005]
- crtNb (Q4VKU9); Methylomonas sp., Methylomonas sp. 16a (ATCC PTA-2402) [Tao 2005, Cheng 2006]

Substrates and products:
- 4,4'-diapophytoene and phytoene are no substrates, CrtNb exhibits low reactivity with the linear end of the C40 carotenoids lycopene and neurosporene; Staphylococcus aureus, Methylomonas sp. [Cheng 2006]
- CrtOx catalyses both the oxidation of C30 carotenoids to aldehydes and the further oxidation of these aldehyde groups to carboxylic acids; Staphylococcus aureus [Mijts 2005]
- the enzyme has moderate to low activity on neurosporene and lycopene and no activity on 4,4'-diapophytoene, phytoene, beta-carotene or zeta-carotene; Staphylococcus aureus, Methylomonas sp., Methylomonas sp. 16a (ATCC PTA-2402), Staphylococcus aureus ATCC 35556 [Tao 2005]
- very low carotenoid yields are observed when CrtOx is complemented with the C40 carotenoid lycopene pathway; Staphylococcus aureus [Mijts 2005]
- 2,4,2',4'-tetradehydrolycopene + AH2 + O2 -> 2,4,2',4'-tetradehydrolycopendial + A + H2O; Staphylococcus aureus [Mijts 2005]
- 2,4,2',4'-tetradehydrolycopene + AH2 + O2 -> 2,4,2',4'-tetradehydrolycopene dialdehyde + 2,4,2',4'-tetradehydrolycopene monoaldehyde + A + H2O; Staphylococcus aureus, Methylomonas sp. [Cheng 2006]
- 4,4'-diapolycopene + AH2 + O2 -> 4,4'-diapolycopen-4,4'-dial + A + H2O; Staphylococcus aureus [Mijts 2005]
- 4,4'-diapolycopene + AH2 + O2 -> 4,4'-diapolycopene-4,4'-dial + A + H2O; Staphylococcus aureus, Methylomonas sp., Methylomonas sp. 16a (ATCC PTA-2402), Staphylococcus aureus ATCC 35556 [Tao 2005]
- 4,4'-diapolycopene + AH2 + O2 -> 4,4'-diapolycopene-4,4'-dialdehyde + A + H2O; Staphylococcus aureus, Methylomonas sp. [Cheng 2006]
- 4,4'-diaponeurosporene + AH2 + O2 -> 4,4'-diaponeurosporen-4-al + A + H2O; Staphylococcus aureus, Methylomonas sp., Methylomonas sp. 16a (ATCC PTA-2402), Staphylococcus aureus ATCC 35556 [Tao 2005]
- 4,4'-diaponeurosporene + AH2 + O2 -> 4,4'-diaponeurosporen-4-monoaldehyde + A + H2O; Staphylococcus aureus, Methylomonas sp. [Cheng 2006]

Cloning:
- expressed in Escherichia coli; Staphylococcus aureus, Methylomonas sp. [Cheng 2006]
- expressed in Escherichia coli BL21(DE3) cells; Staphylococcus aureus, Methylomonas sp. [Tao 2005]
- expressed in Escherichia coli JM109 cells; Staphylococcus aureus [Mijts 2005]

Names used:
- 4,4'-diapolycopene oxygenase; Staphylococcus aureus, Methylomonas sp. [Cheng 2006]
- CrtN2; Staphylococcus aureus, Methylomonas sp. [Tao 2005]
- CrtNb; Staphylococcus aureus, Methylomonas sp. [Tao 2005, Cheng 2006]
- CrtOx; Staphylococcus aureus, Methylomonas sp. [Mijts 2005, Cheng 2006]

References:
[Tao 2005] Tao, L.; Schenzle, A.; Odom, J.; Cheng, Q. Novel carotenoid oxidase involved in biosynthesis of 4,4'-diapolycopene dialdehyde (2005), Appl. Environ. Microbiol., 71, 3294-3301.
[Mijts 2005] Mijts, B.N.; Lee, P.C.; Schmidt-Dannert, C. Identification of a carotenoid oxygenase synthesizing acyclic xanthophylls: combinatorial biosynthesis and directed evolution (2005), Chem. Biol., 12, 453-460.
[Cheng 2006] Cheng, Q. Structural diversity and functional novelty of new carotenoid biosynthesis genes (2006), J. Ind. Microbiol. Biotechnol., 33, 552-559.